DHX57 (Homo sapiens): relations recorded in Comparative Toxicogenomics Database
Gene-to-gene relations here were derived automatically, often by joining two papers through a shared chemical. They need not mean that one gene acts on the other.

DHX57 has its state changed by OGA.
DHX57 is affected by (-)-epigallocatechin 3-gallate [PMID 22079256]; CGP 52608 [PMID 28238834]; FR900359 [PMID 37730182]; Lactic Acid [PMID 30851411]; Resveratrol [PMID 23557933]; aflatoxin B1 [PMID 30157460]; all-trans-retinoic acid [PMID 33167477]; amiodarone [PMID 19774075]; aristolochic acid A [PMID 33212167]; benzo[a]pyrene [PMID 27901495]; benzo[a]pyrene diol epoxide I [PMID 26238291]; cisplatin [PMID 27594783]; copper(II) sulfate [PMID 19549813]; crocidolite asbestos [PMID 29523930]; enzyme inhibitor [PMID 23301498]; ivermectin [PMID 32959892]; methylmercury chloride [PMID 28001369]; ozone [PMID 35430440]; potassium chromate [PMID 22079256]; ribonucleotide; sodium arsenite [PMID 21457566, 30528433]; sunitinib [PMID 31533062]; valproic acid [PMID 24383497, 25979313].
DHX57 is in a complex with RORA.